Pathway figure: Bioinformatics-Driven Identification of p62 as A Crucial Oncogene in Liver Cancer
Paper: Bioinformatics-Driven Identification of p62 as A Crucial Oncogene in Liver Cancer. Ling Wang, et al. Front Oncol. 2022;12:923009. PMC9263135, F9
Candidate Homo sapiens genes, from OCR of the figure and alias matching: OTULIN, TP53, TCF7, COMP, AMER1, ATM, STAM, E2F3, TLE4, CCND1, RET, MAP2, KEAP1, MDM2, NFE2L2, CUL3, FBXW7, PRKCI, PRKCZ

Caption: Genome-wide interaction and pathway association of Sqstm1 in LIHC. (A) Known SQSTM1 protein physical interaction network, as analyzed in STRING databases. Co-expression, textmining, neighborhood, and gene fusion were excluded in the settings. (B) Physical interactors of SQSTM1 protein as identified in BioGRID with various databases from both high and low throughput assays. (C) The pathways that are deregulated in correlation with SQSTM1 in LIHC. The deregulation of individual genes is shown in red. The more frequently a given gene is deregulated, the deeper red is shown.
